L-methionine biosynthesis via de novo pathway in Acinetobacter baumannii (strain AYE)

Class: Amino-acid biosynthesis

Sub-pathway: O-succinyl-L-homoserine from L-homoserine
Step 1 of 1: Homoserine O-succinyltransferase, gene metXS (ABAYE3293), UniProt B0V4S0, EC 2.3.1.46
  L-homoserine + succinyl-CoA = O-succinyl-L-homoserine + CoA [RHEA:22008]
  Location: Cytoplasm
  Evidence for the pathway: by sequence model
